Reaction: CHEB-MONOMER + MONOMER0-4206 = PHOSPHO-CHEB + PROTEIN-CHEA
Not balanced or not checked.
Compounds:
- CHEB-MONOMER (MNXM499353; seedM:cpd28716)
- MONOMER0-4206 (MNXM570889; seedM:cpd29393)
- PHOSPHO-CHEB (MNXM680518; seedM:cpd29495)
- PROTEIN-CHEA (MNXM680846; seedM:cpd29527)

The same reaction in each source database:
- ModelSEED: CHEB-MONOMER + MONOMER0-4206 = PHOSPHO-CHEB + PROTEIN-CHEA

Names: RXN0-6547.c

Source identifiers: ModelSEED rxn28778
MetaNetX MNXR178513
